Complex: Endosomal SNARE complex PEP12-VTI1-TLG1-SNC1
Organism: Saccharomyces cerevisiae S288C
Complex Portal accession: CPX-5423
Assembly: Heterotetramer

SNARE complex required for transport from the Golgi to endosomes. Mediates membrane fusion through the spontaneous assembly of four complementary SNARE (soluble N-ethylmaleimide-sensitive factor attachment protein receptors) motifs. SNAREs bind to each other in-trans, that is, with SNAREs anchored in each apposed tethered membrane. The assembly process leads to a tight connection between the linked membranes and initiates membrane fusion.

Properties: When interacting sets of SNAREs are combined, the SNARE motifs spontaneously associate to form elongated coiled coils of four intertwined, parallel alpha-helices (a SNAREpin), with each helix being provided by a different SNARE motif. The centre of the bundle contains 16 stacked layers of interacting side chains. These layers are largely hydrophobic, except for a central 0 layer that contains three highly conserved glutamine (Q) residues and one highly conserved arginine (R) residue. SNARE motifs are classified into Qa-, Qb-, Qc- and R-SNAREs and the hetero-oligomeric SNARE complexes that drive membrane fusion require that each parallel four-helix bundles is invariant and contains one each of the Qa-, Qb-, Qc- and R-SNAREs.

Gene Ontology: Golgi membrane (GO:0000139); endosome membrane (GO:0010008); intracellular protein transport (GO:0006886); SNARE complex (GO:0031201); Golgi to endosome transport (GO:0006895); Golgi vesicle fusion to target membrane (GO:0048210)

Components:
- SNC1 (Synaptobrevin homolog 1, UniProt P31109), 1 copy
- PEP12 (Syntaxin PEP12, UniProt P32854), 1 copy
- TLG1 (t-SNARE affecting a late Golgi compartment protein 1, UniProt Q03322), 1 copy
- VTI1 (t-SNARE VTI1, UniProt Q04338), 1 copy

Evidence: biological system reconstruction evidence based on inference from background scientific knowledge used in manual assertion (ECO:0005547)
References: PMID 24119662, PMID 16912714, PMID 20521906, PMID 12453154